# hsa-miR-7976

Organism: Mus musculus
Source: miRTarBase
Content: experimentally tested microRNA to target interactions; genes are those of the organism named

Weak evidence from HITS-CLIP聽, PMID 24038734 (2):
- Tnfrsf10b (tumor necrosis factor receptor superfamily, member 10b)
- Txlna (taxilin alpha)
